LCE1D (Homo sapiens): relations recorded in Comparative Toxicogenomics Database
Gene-to-gene relations here were derived automatically, often by joining two papers through a shared chemical. They need not mean that one gene acts on the other.

LCE1D is affected by Arsenic [PMID 32525701]; CGP 52608 [PMID 28238834]; Resveratrol [PMID 23557933]; arsenite(3-) [PMID 23974009]; benzo[a]pyrene [PMID 21714911, 27901495]; bis(2-chloroethyl) sulfide [PMID 25102026]; cadmium atom [PMID 35301059]; diallyl disulfide [PMID 36758788]; paracetamol [PMID 22230336].
LCE1D is in a complex with RORA.